Organism: Homo sapiens
Source: DisGeNet, disease

Members (27):
- ACTA1, ANO5, BAG3, CNBP, CRYAB, DES, DMD, DMPK, DNAJB6, DNM2, DUX4, DYSF, FHL1, FLNC, GNE, HSPB1, HSPB8, KLHL9, LDB3, MATR3, MYH7, MYOT, NEB, SQSTM1, TIA1, TTN, VCP

Category: Distal Muscular Dystrophies